# ssc-miR-196b-5p

Organism: Sus scrofa
Source: miRTarBase
Content: experimentally tested microRNA to target interactions; genes are those of the organism named

Repressed targets with strong evidence (1):
- SOCS4 (suppressor of cytokine signaling 4): Luciferase reporter assay, qRT-PCR; PMID 32980994
